Cadmium Chloride (part 25 of 32)
Mus musculus, Comparative Toxicogenomics Database, MeSH D019256

- [Cadmium Chloride results in increased abundance of Cadmium] which results in decreased expression of TBC1D24 mRNA (PMID 37325564)
- [Cadmium Chloride results in increased abundance of Cadmium] which results in increased expression of TBC1D2B mRNA (PMID 37236586)
- [Cadmium Chloride results in increased abundance of Cadmium] which results in increased expression of TBC1D30 mRNA (PMID 37236586)
- [Cadmium Chloride results in increased abundance of Cadmium] which results in increased expression of TBC1D32 mRNA (PMID 37236586)
- [Cadmium Chloride results in increased abundance of Cadmium] which results in increased expression of TBC1D4 mRNA (PMID 37236586)
- [Cadmium Chloride results in increased abundance of Cadmium] which results in decreased expression of TBCC mRNA (PMID 37236586)
- [Cadmium Chloride results in increased abundance of Cadmium] which results in increased expression of TBCCD1 mRNA (PMID 37236586)
- [Cadmium Chloride results in increased abundance of Cadmium] which results in increased expression of TBCEL mRNA (PMID 37236586)
- [Cadmium Chloride results in increased abundance of Cadmium] which results in decreased expression of TBK1 mRNA (PMID 37236586)
- mitoquinone inhibits the reaction [Cadmium Chloride results in increased phosphorylation of TBK1 protein] (PMID 39587603)
- RU.521 inhibits the reaction [Cadmium Chloride results in increased expression of TBK1 mRNA] (PMID 39587603)
- RU.521 inhibits the reaction [Cadmium Chloride results in increased phosphorylation of TBK1 protein] (PMID 39587603)
- [Cadmium Chloride results in increased abundance of Cadmium] which results in decreased expression of TBL1XR1 mRNA (PMID 37236586)
- [Cadmium Chloride results in increased abundance of Cadmium] which results in decreased expression of TBX3 mRNA (PMID 37236586)
- [Cadmium Chloride results in increased abundance of Cadmium] which results in increased expression of TBXAS1 mRNA (PMID 37236586)
- [Cadmium Chloride results in increased abundance of Cadmium] which results in increased expression of TCEA1 mRNA (PMID 37236586)
- [Cadmium Chloride results in increased abundance of Cadmium] which results in increased expression of TCEA3 mRNA (PMID 37236586)
- [Cadmium Chloride results in increased abundance of Cadmium] which results in increased expression of TCEANC2 mRNA (PMID 37236586)
- [Cadmium Chloride results in increased abundance of Cadmium] which results in increased expression of TCERG1 mRNA (PMID 28111341)
- [Cadmium Chloride results in increased abundance of Cadmium] which results in decreased expression of TCF20 mRNA (PMID 28111341)
- [Cadmium Chloride results in increased abundance of Cadmium] which results in decreased expression of TCF3 mRNA (PMID 28111341)
- [Cadmium Chloride results in increased abundance of Cadmium] which results in increased expression of TCF4 mRNA (PMID 37236586)
- [Cadmium Chloride results in increased abundance of Cadmium] which results in decreased expression of TCHH mRNA (PMID 37236586)
- [Cadmium Chloride results in increased abundance of Cadmium] which results in increased expression of TCHP mRNA (PMID 37236586)
- [Cadmium Chloride results in increased abundance of Cadmium] which results in decreased expression of TCIM mRNA (PMID 37236586)
- [Cadmium Chloride results in increased abundance of Cadmium] which results in increased expression of TCP11L1 mRNA (PMID 37236586)
- [Cadmium Chloride results in increased abundance of Cadmium] which results in decreased expression of TDO2 mRNA (PMID 37236586)
- [Cadmium Chloride results in increased abundance of Cadmium] which results in increased expression of TDO2 mRNA (PMID 37325564)
- [Cadmium Chloride results in increased abundance of Cadmium] which results in decreased expression of TDRD6 mRNA (PMID 28111341)
- [Cadmium Chloride results in increased abundance of Cadmium] which results in increased expression of TDRD7 mRNA (PMID 37236586)
- [Cadmium Chloride results in increased abundance of Cadmium] which results in decreased expression of TEAD1 mRNA (PMID 37236586)
- [Cadmium Chloride results in increased abundance of Cadmium] which results in increased expression of TEAD3 mRNA (PMID 37236586)
- [Cadmium Chloride results in increased abundance of Cadmium] which results in decreased expression of TECPR1 mRNA (PMID 37236586)
- [Cadmium Chloride results in increased abundance of Cadmium] which results in decreased expression of TEDC2 mRNA (PMID 37236586, 37325564)
- [Cadmium Chloride results in increased abundance of Cadmium] which results in increased expression of TEF mRNA (PMID 37236586)
- [Cadmium Chloride results in increased abundance of Cadmium] which results in decreased expression of TEKTIP1 mRNA (PMID 37236586)
- [Cadmium Chloride results in increased abundance of Cadmium] which results in increased expression of TEKTIP1 mRNA (PMID 28111341)
- [Cadmium Chloride results in increased abundance of Cadmium] which results in increased expression of TELO2 mRNA (PMID 37236586)
- [Cadmium Chloride results in increased abundance of Cadmium] which results in increased expression of TEN1 mRNA (PMID 37236586)
- [Cadmium Chloride results in increased abundance of Cadmium] which affects the expression of TENM3 mRNA (PMID 28111341)
- [Cadmium Chloride results in increased abundance of Cadmium] which results in increased expression of TENT2 mRNA (PMID 37236586)
- [Cadmium Chloride results in increased abundance of Cadmium] which affects the expression of TENT4B mRNA (PMID 37236586)
- [Cadmium Chloride results in increased abundance of Cadmium] which results in decreased expression of TENT4B mRNA (PMID 28111341)
- [Cadmium Chloride results in increased abundance of Cadmium] which results in increased expression of TENT5A mRNA (PMID 37236586)
- [Cadmium Chloride results in increased abundance of Cadmium] which results in decreased expression of TENT5B mRNA (PMID 37325564)
- [Cadmium Chloride results in increased abundance of Cadmium] which results in increased expression of TESMIN mRNA (PMID 28111341, 37236586)
- [Cadmium Chloride results in increased abundance of Cadmium] which results in decreased expression of TEX15 mRNA (PMID 32199951)
- [Cadmium Chloride results in increased abundance of Cadmium] which results in decreased expression of TEX15 protein (PMID 32199951)
- [Acetylcysteine co-treated with baicalin] inhibits the reaction [Cadmium Chloride results in decreased expression of TFAM protein] (PMID 38241915)
- TFAM inhibits the reaction [Cadmium Chloride results in increased expression of TGFB1 protein] (PMID 38241915)
- TFAM inhibits the reaction [Cadmium Chloride results in increased secretion of TNF protein] (PMID 38241915)
- [Cadmium Chloride results in increased abundance of Cadmium] which results in decreased expression of TFDP2 mRNA (PMID 28111341, 37236586)
- [Cadmium Chloride results in increased abundance of Cadmium] which results in increased expression of TFE3 mRNA (PMID 37236586)
- [Cadmium Chloride results in increased abundance of Cadmium] which affects the expression of TFG mRNA (PMID 37236586)
- [Cadmium Chloride results in increased abundance of Cadmium] which results in increased expression of TFG mRNA (PMID 37236586)
- [Cadmium Chloride results in increased abundance of Cadmium] which results in increased expression of TFPI mRNA (PMID 37325564)
- [Cadmium Chloride results in increased abundance of Cadmium] which results in increased expression of TFR2 mRNA (PMID 37236586)
- [Cadmium Chloride results in increased abundance of Cadmium] which results in decreased expression of TFRC mRNA (PMID 37236586)
- [Cadmium Chloride results in increased abundance of Cadmium] which results in decreased expression of TGDS mRNA (PMID 37236586)
- [Acetylcysteine co-treated with baicalin] inhibits the reaction [Cadmium Chloride results in increased expression of TGFB1 protein] (PMID 38241915)
- [Cadmium Chloride results in increased abundance of Cadmium] which results in decreased expression of TGFB1 mRNA (PMID 31614173, 32917723, 37022104)
- [Cadmium Chloride results in increased abundance of Cadmium] which results in increased expression of TGFB1 mRNA (PMID 33359024, 36200916, 37236586)
- [Cadmium Chloride results in increased abundance of Cadmium] which results in increased expression of TGFB1I1 mRNA (PMID 37236586)
- [Cadmium Chloride results in increased abundance of Cadmium] which results in increased expression of TGFB2 mRNA (PMID 37325564)
- [Cadmium Chloride results in increased abundance of Cadmium] which results in increased expression of TGFB3 protein (PMID 28119612)
- Polydeoxyribonucleotides inhibits the reaction [[Cadmium Chloride results in increased abundance of Cadmium] which results in increased expression of TGFB3 protein] (PMID 28119612)
- [Cadmium Chloride results in increased abundance of Cadmium] which results in increased expression of TGFBI mRNA (PMID 37236586)
- [Cadmium Chloride results in increased abundance of Cadmium] which results in increased expression of TGFBR2 mRNA (PMID 37236586)
- [Cadmium Chloride results in increased abundance of Cadmium] which results in increased expression of TGM1 mRNA (PMID 28111341)
- [Tetradecanoylphorbol Acetate co-treated with [Cadmium Chloride results in increased abundance of Cadmium]] affects the expression of TGTP2 mRNA (PMID 31904401)
- [Cadmium Chloride results in increased abundance of Cadmium] which results in decreased expression of THAP12 mRNA (PMID 37236586)
- [Cadmium Chloride results in increased abundance of Cadmium] which results in increased expression of THAP12 mRNA (PMID 37325564)
- [Cadmium Chloride results in increased abundance of Cadmium] which results in decreased expression of THAP4 mRNA (PMID 37236586)
- [Cadmium Chloride results in increased abundance of Cadmium] which results in increased expression of THAP6 mRNA (PMID 37236586)
- [Cadmium Chloride results in increased abundance of Cadmium] which results in decreased expression of THAP7 mRNA (PMID 37236586)
- [Cadmium Chloride results in increased abundance of Cadmium] which results in decreased expression of THBD mRNA (PMID 37236586)
- [Tetradecanoylphorbol Acetate co-treated with [Cadmium Chloride results in increased abundance of Cadmium]] affects the expression of THBD mRNA (PMID 31904401)
- [Cadmium Chloride results in increased abundance of Cadmium] which affects the expression of THBS1 mRNA (PMID 28111341)
- [Methylnitronitrosoguanidine co-treated with Cadmium Chloride] results in decreased expression of THBS1 mRNA (PMID 19840844)
- [Methylnitronitrosoguanidine co-treated with Cadmium Chloride] results in decreased expression of THBS2 mRNA (PMID 19840844)
- [Cadmium Chloride results in increased abundance of Cadmium] which results in increased expression of THEM4 mRNA (PMID 37236586)
- [Cadmium Chloride results in increased abundance of Cadmium] which results in increased expression of THNSL2 mRNA (PMID 37236586)
- [Cadmium Chloride results in increased abundance of Cadmium] which results in decreased expression of THOC1 mRNA (PMID 37236586)
- [Cadmium Chloride results in increased abundance of Cadmium] which results in increased expression of THOC5 mRNA (PMID 37236586)
- [Cadmium Chloride results in increased abundance of Cadmium] which results in decreased expression of THOC7 mRNA (PMID 37236586)
- [Cadmium Chloride results in increased abundance of Cadmium] which results in decreased expression of THPO mRNA (PMID 35134237)
- [Cadmium Chloride results in increased abundance of Cadmium] which results in decreased expression of THPO protein (PMID 35134237)
- [Cadmium Chloride results in increased abundance of Cadmium] which results in increased expression of THRSP mRNA (PMID 37236586)
- [Cadmium Chloride results in increased abundance of Cadmium] which results in increased expression of THSD4 mRNA (PMID 37236586)
- [Cadmium Chloride results in increased abundance of Cadmium] which results in increased expression of THUMPD2 mRNA (PMID 37236586)
- [Tetradecanoylphorbol Acetate co-treated with [Cadmium Chloride results in increased abundance of Cadmium]] affects the expression of THY1 mRNA (PMID 31904401)
- [Cadmium Chloride results in increased abundance of Cadmium] which results in increased expression of TIA1 mRNA (PMID 37236586)
- [Cadmium Chloride results in increased abundance of Cadmium] which results in decreased expression of TICAM2 mRNA (PMID 37236586)
- [Cadmium Chloride results in increased abundance of Cadmium] which results in decreased expression of TIE1 mRNA (PMID 37325564)
- [Cadmium Chloride results in increased abundance of Cadmium] which results in increased expression of TIGD2 mRNA (PMID 37325564)
- [Cadmium Chloride results in increased abundance of Cadmium] which results in increased expression of TIGD5 mRNA (PMID 28111341)
- [Cadmium Chloride results in increased abundance of Cadmium] which results in decreased expression of TIGIT mRNA (PMID 37236586)
- [Cadmium Chloride results in increased abundance of Cadmium] which results in decreased expression of TIMM23 mRNA (PMID 37236586)
- [Cadmium Chloride results in increased abundance of Cadmium] which results in increased expression of TIMM29 mRNA (PMID 28111341)
- [Cadmium Chloride results in increased abundance of Cadmium] which results in decreased expression of TIMP2 mRNA (PMID 37236586)
- [Methylnitronitrosoguanidine co-treated with Cadmium Chloride] results in decreased expression of TIMP2 mRNA (PMID 19840844)
- [Cadmium Chloride results in increased abundance of Cadmium] which results in decreased expression of TIMP3 mRNA (PMID 28111341)
- [Cadmium Chloride results in increased abundance of Cadmium] which results in decreased expression of TIPARP mRNA (PMID 37236586)
- [Cadmium Chloride results in increased abundance of Cadmium] which results in decreased expression of TIPIN mRNA (PMID 37236586)
- [Cadmium Chloride results in increased abundance of Cadmium] which results in decreased expression of TIRAP mRNA (PMID 37236586)
- neoisoliquiritin inhibits the reaction [Cadmium Chloride results in decreased expression of TJP1 protein] (PMID 38401882)
- [Cadmium Chloride results in increased abundance of Cadmium] which results in decreased expression of TJP3 mRNA (PMID 37236586)
- [Cadmium Chloride results in increased abundance of Cadmium] which affects the expression of TK1 mRNA (PMID 28111341)
- [Cadmium Chloride results in increased abundance of Cadmium] which results in increased expression of TK1 mRNA (PMID 37236586)
- [Cadmium Chloride results in increased abundance of Cadmium] which results in decreased expression of TK2 mRNA (PMID 37236586)
- [Cadmium Chloride results in increased abundance of Cadmium] which results in increased expression of TKFC mRNA (PMID 37236586)
- [Cadmium Chloride results in increased abundance of Cadmium] which results in increased expression of TLCD3A mRNA (PMID 37236586)
- [Cadmium Chloride results in increased abundance of Cadmium] which results in increased expression of TLDC1 mRNA (PMID 37325564)
- [Cadmium Chloride results in increased abundance of Cadmium] which results in increased expression of TLDC2 mRNA (PMID 37236586)
- [Cadmium Chloride results in increased abundance of Cadmium] which results in decreased expression of TLE2 mRNA (PMID 37236586, 37325564)
- [Cadmium Chloride results in increased abundance of Cadmium] which results in increased expression of TLE3 mRNA (PMID 28111341)
- [Cadmium Chloride results in increased abundance of Cadmium] which results in increased expression of TLR1 mRNA (PMID 37236586)
- [Cadmium Chloride results in increased abundance of Cadmium] which results in increased expression of TLR12 mRNA (PMID 37236586)
- 4-benzhydryloxy-1-(3-(1H-tetrazol-5-yl-)-propyl)piperidine inhibits the reaction [Cadmium Chloride results in increased expression of TLR4 protein] (PMID 39418721)
- caffeic acid phenethyl ester inhibits the reaction [Cadmium Chloride results in increased expression of TLR4 protein] (PMID 34743973)
- fargesin inhibits the reaction [Cadmium Chloride results in increased expression of TLR4 protein] (PMID 35983679)
- [Cadmium Chloride results in increased abundance of Cadmium] which results in increased expression of TLR7 mRNA (PMID 37236586)
- [Cadmium Chloride results in increased abundance of Cadmium] which results in decreased expression of TLR8 mRNA (PMID 37236586)
- [Cadmium Chloride results in increased abundance of Cadmium] which results in increased expression of TM2D1 mRNA (PMID 37236586)
- [Cadmium Chloride results in increased abundance of Cadmium] which results in decreased expression of TM6SF2 mRNA (PMID 37236586)
- [Cadmium Chloride results in increased abundance of Cadmium] which results in decreased expression of TM7SF2 mRNA (PMID 37325564)
- [Cadmium Chloride results in increased abundance of Cadmium] which results in increased expression of TMC6 mRNA (PMID 37236586)
- [Cadmium Chloride results in increased abundance of Cadmium] which results in increased expression of TMC8 mRNA (PMID 37236586)
- [Cadmium Chloride results in increased abundance of Cadmium] which results in increased expression of TMCC2 mRNA (PMID 37236586)
- [Cadmium Chloride results in increased abundance of Cadmium] which results in decreased expression of TMCO3 mRNA (PMID 37325564)
- [Cadmium Chloride results in increased abundance of Cadmium] which results in decreased expression of TMED5 mRNA (PMID 37236586)
- [Cadmium Chloride results in increased abundance of Cadmium] which results in increased expression of TMED5 mRNA (PMID 37325564)
- [Cadmium Chloride results in increased abundance of Cadmium] which results in decreased expression of TMED7 mRNA (PMID 37236586)
- [Cadmium Chloride results in increased abundance of Cadmium] which results in increased expression of TMED7 mRNA (PMID 37325564)
- [Cadmium Chloride results in increased abundance of Cadmium] which results in decreased expression of TMED8 mRNA (PMID 37236586)
- [Cadmium Chloride results in increased abundance of Cadmium] which results in increased expression of TMEM106C mRNA (PMID 37236586)
- [Cadmium Chloride results in increased abundance of Cadmium] which results in increased expression of TMEM120B mRNA (PMID 37236586)
- [Cadmium Chloride results in increased abundance of Cadmium] which results in increased expression of TMEM123 mRNA (PMID 28111341)
- [Cadmium Chloride results in increased abundance of Cadmium] which results in increased expression of TMEM126B mRNA (PMID 37236586)
- [Cadmium Chloride results in increased abundance of Cadmium] which results in increased expression of TMEM131L mRNA (PMID 37236586)
- [Cadmium Chloride results in increased abundance of Cadmium] which results in increased expression of TMEM132A mRNA (PMID 37236586)
- [Cadmium Chloride results in increased abundance of Cadmium] which results in increased expression of TMEM134 mRNA (PMID 37236586)
- [Cadmium Chloride results in increased abundance of Cadmium] which results in increased expression of TMEM154 mRNA (PMID 37325564)
- [Cadmium Chloride results in increased abundance of Cadmium] which results in increased expression of TMEM168 mRNA (PMID 37325564)
- [Cadmium Chloride results in increased abundance of Cadmium] which affects the expression of TMEM175 mRNA (PMID 28111341)
- [Cadmium Chloride results in increased abundance of Cadmium] which results in decreased expression of TMEM175 mRNA (PMID 37236586)
- [Cadmium Chloride results in increased abundance of Cadmium] which results in increased expression of TMEM176B mRNA (PMID 37236586)
- [Cadmium Chloride results in increased abundance of Cadmium] which results in decreased expression of TMEM179 mRNA (PMID 37325564)
- [Cadmium Chloride results in increased abundance of Cadmium] which results in increased expression of TMEM184B mRNA (PMID 37236586)
- [Cadmium Chloride results in increased abundance of Cadmium] which results in decreased expression of TMEM189 mRNA (PMID 37325564)
- [Cadmium Chloride results in increased abundance of Cadmium] which results in increased expression of TMEM19 mRNA (PMID 37236586)
- [Cadmium Chloride results in increased abundance of Cadmium] which results in decreased expression of TMEM201 mRNA (PMID 37236586)
- [Cadmium Chloride results in increased abundance of Cadmium] which results in increased expression of TMEM205 mRNA (PMID 37236586)
- [Cadmium Chloride results in increased abundance of Cadmium] which results in increased expression of TMEM208 mRNA (PMID 37236586)
- [Cadmium Chloride results in increased abundance of Cadmium] which results in increased expression of TMEM209 mRNA (PMID 37325564)
- [Cadmium Chloride results in increased abundance of Cadmium] which results in increased expression of TMEM214 mRNA (PMID 28111341)
- [Cadmium Chloride results in increased abundance of Cadmium] which results in increased expression of TMEM234 mRNA (PMID 37236586)
- [Cadmium Chloride results in increased abundance of Cadmium] which results in increased expression of TMEM237 mRNA (PMID 37236586)
- [Cadmium Chloride results in increased abundance of Cadmium] which results in decreased expression of TMEM238 mRNA (PMID 37236586)
- [Cadmium Chloride results in increased abundance of Cadmium] which results in decreased expression of TMEM241 mRNA (PMID 37236586)
- [Cadmium Chloride results in increased abundance of Cadmium] which results in decreased expression of TMEM243 mRNA (PMID 37236586)
- [Cadmium Chloride results in increased abundance of Cadmium] which results in increased expression of TMEM245 mRNA (PMID 37236586)
- [Cadmium Chloride results in increased abundance of Cadmium] which results in decreased expression of TMEM250 mRNA (PMID 37236586)
- [Cadmium Chloride results in increased abundance of Cadmium] which results in increased expression of TMEM256 mRNA (PMID 37236586)
- [Cadmium Chloride results in increased abundance of Cadmium] which results in decreased expression of TMEM259 mRNA (PMID 37236586)
- [Cadmium Chloride results in increased abundance of Cadmium] which results in increased expression of TMEM260 mRNA (PMID 37236586)
- [Cadmium Chloride results in increased abundance of Cadmium] which results in decreased expression of TMEM30A mRNA (PMID 37236586)
- [Cadmium Chloride results in increased abundance of Cadmium] which results in increased expression of TMEM30A mRNA (PMID 28111341)
- [Cadmium Chloride results in increased abundance of Cadmium] which results in decreased expression of TMEM38B mRNA (PMID 37236586)
- [Cadmium Chloride results in increased abundance of Cadmium] which results in increased expression of TMEM41B mRNA (PMID 37325564)
- [Cadmium Chloride results in increased abundance of Cadmium] which results in decreased expression of TMEM42 mRNA (PMID 37236586)
- [Cadmium Chloride results in increased abundance of Cadmium] which results in increased expression of TMEM53 mRNA (PMID 37236586)
- [Cadmium Chloride results in increased abundance of Cadmium] which results in increased expression of TMEM59L mRNA (PMID 37325564)
- [Cadmium Chloride results in increased abundance of Cadmium] which results in increased expression of TMEM63A mRNA (PMID 37236586)
- [Cadmium Chloride results in increased abundance of Cadmium] which results in increased expression of TMEM63B mRNA (PMID 37236586)
- [Cadmium Chloride results in increased abundance of Cadmium] which results in decreased expression of TMEM67 mRNA (PMID 37236586)
- [Cadmium Chloride results in increased abundance of Cadmium] which results in increased expression of TMEM67 mRNA (PMID 28111341)
- [Cadmium Chloride results in increased abundance of Cadmium] which results in increased expression of TMEM68 mRNA (PMID 37236586)
- [Cadmium Chloride results in increased abundance of Cadmium] which results in decreased expression of TMEM69 mRNA (PMID 37236586)
- [Cadmium Chloride results in increased abundance of Cadmium] which results in decreased expression of TMEM70 mRNA (PMID 37236586)
- [Cadmium Chloride results in increased abundance of Cadmium] which results in increased expression of TMEM82 mRNA (PMID 37325564)
- [Cadmium Chloride results in increased abundance of Cadmium] which results in decreased expression of TMEM87B mRNA (PMID 37236586)
- [Cadmium Chloride results in increased abundance of Cadmium] which results in increased expression of TMEM9 mRNA (PMID 37236586)
- [Cadmium Chloride results in increased abundance of Cadmium] which results in increased expression of TMEM94 mRNA (PMID 37236586)
- [Cadmium Chloride results in increased abundance of Cadmium] which results in decreased expression of TMF1 mRNA (PMID 37236586)
- [Cadmium Chloride results in increased abundance of Cadmium] which results in decreased expression of TMIE mRNA (PMID 37236586)
- [Cadmium Chloride results in increased abundance of Cadmium] which results in decreased expression of TMPPE mRNA (PMID 37236586)
- [Cadmium Chloride results in increased abundance of Cadmium] which results in decreased expression of TMPRSS2 mRNA (PMID 37236586)
- [Cadmium Chloride results in increased abundance of Cadmium] which results in increased expression of TMPRSS4 mRNA (PMID 37236586, 37325564)
- [Cadmium Chloride results in increased abundance of Cadmium] which results in increased expression of TMT1B mRNA (PMID 37236586)
- [Cadmium Chloride results in increased abundance of Cadmium] which results in decreased expression of TMTC2 mRNA (PMID 28111341)
- [Cadmium Chloride results in increased abundance of Cadmium] which results in decreased expression of TMX1 mRNA (PMID 37236586)
- [Cadmium Chloride results in increased abundance of Cadmium] which results in decreased expression of TMX3 mRNA (PMID 37236586)
- [Cadmium Chloride results in increased abundance of Cadmium] which results in decreased expression of TMX4 mRNA (PMID 37236586)
- 4-benzhydryloxy-1-(3-(1H-tetrazol-5-yl-)-propyl)piperidine inhibits the reaction [Cadmium Chloride results in increased expression of TNF protein] (PMID 39418721)
- Acetylcysteine inhibits the reaction [Cadmium Chloride results in increased expression of TNF mRNA] (PMID 23948867)
- Acetylcysteine inhibits the reaction [Cadmium Chloride results in increased expression of TNF protein] (PMID 23948867)
- Acetylcysteine inhibits the reaction [Cadmium Chloride results in increased secretion of TNF protein] (PMID 38241915)
- baicalin promotes the reaction [Acetylcysteine inhibits the reaction [Cadmium Chloride results in increased secretion of TNF protein]] (PMID 38241915)
- butane-2,3-dione thiosemicarbazone oxime inhibits the reaction [Cadmium Chloride results in increased expression of TNF protein] (PMID 23038000)
- [Cadmium Chloride results in increased abundance of Cadmium] which results in increased expression of TNF mRNA (PMID 32917723)
- [Cadmium Chloride results in increased abundance of Cadmium] which results in increased expression of TNF protein (PMID 33359024)
- caffeic acid phenethyl ester inhibits the reaction [Cadmium Chloride results in increased expression of TNF protein] (PMID 34743973)
- Choline inhibits the reaction [Cadmium Chloride results in increased secretion of TNF protein] (PMID 38241915)
- fargesin inhibits the reaction [Cadmium Chloride results in increased expression of TNF protein] (PMID 35983679)
- Gefitinib inhibits the reaction [Cadmium Chloride results in increased expression of TNF mRNA] (PMID 23948867)
- Gefitinib inhibits the reaction [Cadmium Chloride results in increased expression of TNF protein] (PMID 23948867)
- lipopolysaccharide, Escherichia coli O111 B4 promotes the reaction [Cadmium Chloride results in increased expression of TNF mRNA] (PMID 7536360)
- lipopolysaccharide, Escherichia coli O111 B4 promotes the reaction [Cadmium Chloride results in increased secretion of TNF protein] (PMID 7536360)
- Melatonin inhibits the reaction [Cadmium Chloride results in increased expression of TNF mRNA] (PMID 35844137)
- Melatonin inhibits the reaction [Cadmium Chloride results in increased expression of TNF protein] (PMID 35844137)
- neoisoliquiritin inhibits the reaction [Cadmium Chloride results in increased expression of TNF protein] (PMID 38401882)
- [sodium arsenite co-treated with Cadmium Chloride co-treated with lead nitrate co-treated with Mercuric Chloride co-treated with chromium trioxide co-treated with chromium trioxide co-treated with manganese chloride co-treated with ferric chloride] results in increased expression of TNF protein (PMID 39414706)
- Telmisartan inhibits the reaction [Cadmium Chloride results in increased expression of TNF protein] (PMID 21620867)
- [Cadmium Chloride results in increased abundance of Cadmium] which affects the expression of TNFAIP1 mRNA (PMID 28111341)
- [Cadmium Chloride results in increased abundance of Cadmium] which results in increased expression of TNFAIP2 mRNA (PMID 37325564)
- 4,6-dimorpholino-N-(4-nitrophenyl)-1,3,5-triazin-2-amine inhibits the reaction [Cadmium Chloride results in increased expression of TNFRSF11A mRNA] (PMID 35843418)
- 4,6-dimorpholino-N-(4-nitrophenyl)-1,3,5-triazin-2-amine inhibits the reaction [Cadmium Chloride results in increased expression of TNFRSF11A protein] (PMID 35843418)
- [Cadmium Chloride co-treated with TNFSF11] results in increased expression of TNFRSF11A mRNA (PMID 21723911)
- Chloroquine inhibits the reaction [Cadmium Chloride results in increased expression of TNFRSF11A mRNA] (PMID 35843418)
